iLB1027_lipid: Amino acid metabolism: Tryptophan metabolism
Organism: Phaeodactylum tricornutum CCAP 1055/1
1 reaction and 1 gene.

1. Tryptophanase (L-tryptophan), EC 4.1.99.1
   H2O + L-Tryptophan -> Indole + Ammonium + Pyruvate  (cytosol)
   Genes: PHATRDRAFT_49505